Organism: Homo sapiens

Regulation collected from pathway and interaction resources:
- ATM (Serine-protein kinase ATM) acts on [this gene product] [SPIKE; PMID 17525332]
- ATF6 (Cyclic AMP-dependent transcription factor ATF-6 alpha) induces transcription of [this gene product] [ExTRI, SIGNOR, TRRUST, DoRothEA confidence D; PMID 17686766]
- MYC (Myc proto-oncogene protein) represses transcription of [this gene product] [TFactS; PMID 11085504]
- Binding partners, no direction known: GNAI2 [HPRD, SPIKE; PMID 9647645, 16189514]; GNAI3 [HINT, HPRD; PMID 11752444, 9647645]; GNAS [HINT, HPRD; PMID 9647645]; GNAS [HINT, HPRD; PMID 9647645]; GNAS [HINT, HPRD; PMID 9647645]; GNAS [HINT, HPRD; PMID 9647645]; PTGS2 [HINT, HPRD, SPIKE; PMID 18493301, 8643612, 16189514]

Intercellular roles and location: ecm, extracellular, intracellular, receptor, secreted

Target: NUCB1
Identifier: Q02818
Protein name: Nucleobindin-1